Pathway figure: Biosynthetic pathway of rosmarinic acid
Paper: Rosmarinus officinalis L. as Fascinating Source of Potential Anticancer Agents Targeting Aromatase and COX-2: An Overview. Adriana Gargano, et al. Molecules. 2025 Apr;30(8). PMC12029578, F6

Caption: Biosynthetic pathway of rosmarinic acid. (PAL, phenylalanine ammonia-lyase; C4H, cinnamic acid 4 hydrolase; 4CL, 4-coumaryl-CoA ligase; TAT, tyrosine amminotransferase; HPPR, hydroxyphenylpiruvate reductase; RAS, rosmarinic acid synthase; CYP98A14, cytocrome P450-dependent monooxygenase)
